Reaction: S-Adenosyl-L-methionine + L-Olivosyl-oleandolide <-> S-Adenosyl-L-homocysteine + L-Oleandrosyl-oleandolide (SABIO-RK)